EC 3.1.4.3: phospholipase C (BRENDA) (part 3 of 9)
Reaction: a phosphatidylcholine + H2O = 1,2-diacyl-sn-glycerol + phosphocholine

Substrates and products (continued):
- lysophosphatidylcholine + H2O -> monoacylglycerol + phosphorylcholine; Clostridium perfringens, Pseudomonas fluorescens, Pseudomonas aeruginosa, Clostridium perfringens PB6K, Pseudomonas chlororaphis subsp. aureofaciens, Pseudomonas chlororaphis subsp. aureofaciens IFO-3521, Streptomyces hachijoensis [Hanahan 1971, Ivanov 1996, Berka 1982, Takahashi 1981, Sonoki 1976, Sonoki 1975, Okawa 1975]
- p-nitrophenyl phenylphosphate + H2O -> ? (pNPPP, classical NPP substrate); Mus musculus [Sakagami 2005]
- p-nitrophenyl phenylphosphate + H2O -> p-nitrophenol + phenylphosphate (pNPPP, classical NPP substrate); Homo sapiens [Sakagami 2005]
- p-nitrophenyl phosphorylcholine + H2O -> ? (recombinant NPP6 efficiently hydrolyzes the classical substrate for phospholipase C); Mus musculus [Sakagami 2005]
- p-nitrophenyl phosphorylcholine + H2O -> ? + p-nitrophenol (pNPPC, classical NPP substrate); Mus musculus [Sakagami 2005]
- p-nitrophenyl phosphorylcholine + H2O -> p-nitrophenol + phosphorylcholine (pNPPC, classical NPP substrate, recombinant NPP6 efficiently hydrolyzes the classical substrate for phospholipase C); Homo sapiens [Sakagami 2005]
- p-nitrophenylphosphoryl-choline + H2O -> p-nitrophenol + phosphorylcholine; Clostridium perfringens [Takahashi 1981, Tumurkhuu 2009]
- p-nitrophenylphosphorylcholine + H2O -> p-nitrophenol + phosphorylcholine; Legionella pneumophila, Pseudomonas aeruginosa, Pseudomonas aeruginosa PA103, Bacillus cereus, Bacillus cereus SBUG516, Bacillus cereus SBUG318 [Baine 1988, Berka 1982, Dubouix 2004, Berka 1981, Berk 1987, Lucchesi 1994, Coleman 1983, Chin 1988, Stonehouse 2002, Coutinho 1988, Durban 2007]
- phosphatidic acid + H2O -> 1,2-diacyl-sn-glycerol + phosphate (specific for); Tetronarce californica [Labriola 2010]
- phosphatidic acid + H2O -> 1,2-sn-diacylglycerol + phosphate; Arabidopsis thaliana [Pokotylo 2013]
- phosphatidic acid + H2O -> ?; Bacillus cereus, Streptomyces hachijoensis [Tan 1998, Okawa 1975, Zwaal 1974]
- phosphatidic acid + H2O -> ? (9.04% of the activity with phosphatidylcholine); Pseudomonas sp., Pseudomonas sp. KS3.2 [Sugimori 2006]
- phosphatidylcholine + H2O -> 1,2-diacyl-sn-glycerol + choline phosphate; Bacillus cereus, Pseudomonas aeruginosa, Arabidopsis thaliana, Sinorhizobium meliloti [Gonzalez-Bulnes 2010, Ibarguren 2011, Wimalasekera 2010, Zavaleta-Pastor 2010]
- phosphatidylcholine + H2O -> 1,2-diacylglycerol + choline phosphate; Bacillus cereus [Hansen 1993a]
- phosphatidylcholine + H2O -> 1,2-diacylglycerol + phosphorylcholine; Pseudomonas fluorescens, Tetrahymena pyriformis, Tetrahymena pyriformis W, Listeria monocytogenes, Clostridium perfringens, Pseudomonas aeruginosa, Clostridium perfringens PB6K, Rattus norvegicus, Bacillus cereus, Pseudomonas chlororaphis subsp. aureofaciens, Streptomyces hachijoensis, Pseudomonas sp., Pseudomonas sp. KS3.2, Bacillus thuringiensis, Burkholderia pseudomallei, Pseudoalteromonas sp., Pseudoalteromonas sp. J937, Homo sapiens, Mycobacterium tuberculosis, Mycobacterium tuberculosis H37Rv [Ivanov 1996, Alam 1993, Geoffroy 1991, Krug 1984, Berka 1982, Takahashi 1981, Matsuzawa 1980, Otnaess 1977, Sonoki 1976, Okawa 1975, Walker 2000, Stonehouse 2002, Barker 2004, Sugimori 2006, Rastogi 2005, Korbsrisate 2007, Mo 2009, Spadaro 2008, Upham 2008, Srinivas 2008]
- phosphatidylcholine + H2O -> 1,2-diacylglycerol + phosphorylcholine (hemolytic PLC); Pseudomonas aeruginosa [Ostroff 1990]
- phosphatidylcholine + H2O -> 1,2-diacylglycerol + phosphorylcholine (nonhemolytic PLC); Pseudomonas aeruginosa [Ostroff 1990]
- phosphatidylcholine + H2O -> 1,2-diacylglycerol + phosphorylcholine (phosphatidylcholine and sphingomyelin are cleaved at equal rate); Pseudomonas aeruginosa [Montes 2007]
- phosphatidylcholine + H2O -> 1,2-diacylglycerol + phosphorylcholine (substrate from egg yolk); Pseudomonas aeruginosa, Pseudomonas fluorescens [Dubouix 2004, Rossignol 2008]
- phosphatidylcholine + H2O -> 1,2-sn-diacylglycerol + phosphocholine; Legionella pneumophila, Legionella pneumophila JR32 [Aurass 2013]
- phosphatidylethanolamine + H2O -> 1,2-diacyl-sn-glycerol + ethanolamine phosphate; Pseudomonas aeruginosa, Sinorhizobium meliloti [Ibarguren 2011, Zavaleta-Pastor 2010]
- phosphatidylethanolamine + H2O -> 1,2-sn-diacylglycerol + phosphoethanolamine; Paralichthys olivaceus [Woo 2017]
- phosphatidylethanolamine + H2O -> phosphorylethanolamine + 1,2-diacylglycerol; Pseudomonas aeruginosa, Pseudoalteromonas sp., Pseudoalteromonas sp. J937 [Barker 2004, Mo 2009]
- phosphatidylethanolamine + H2O -> phosphorylethanolamine + diacylglycerol; Bacillus cereus, Clostridium perfringens, Bacillus cereus 7004, Pseudomonas fluorescens, Tetrahymena pyriformis, Tetrahymena pyriformis W, Listeria monocytogenes, Clostridium perfringens PB6K, Rattus norvegicus, Pseudomonas chlororaphis subsp. aureofaciens, Pseudomonas chlororaphis subsp. aureofaciens IFO-3521, Streptomyces hachijoensis [Hanahan 1971, Ivanov 1996, Alam 1993, Geoffroy 1991, Takahashi 1981, Little 1981, Matsuzawa 1980, Otnaess 1977, Sonoki 1976, Sonoki 1975, Okawa 1975, Zwaal 1974, Hansen 1993a]
- phosphatidylglycerol + H2O -> 1,2-diacylglycerol + sn-glycerol-3-phosphate; Rattus norvegicus, Bacillus cereus [Matsuzawa 1980, Zwaal 1974]
- phosphatidylglycerol + H2O -> 1,2-sn-diacylglycerol + sn-glycerol-3-phosphate; Legionella pneumophila, Legionella pneumophila JR32 [Aurass 2013]
- phosphatidylinositol + H2O -> 1,2-sn-diacylglycerol + phosphoinositol; Legionella pneumophila, Legionella pneumophila JR32 [Aurass 2013]
- phosphatidylinositol + H2O -> inositol monophosphate + diacylglycerol; Pseudomonas fluorescens, Bos taurus, Rattus norvegicus, Tetrahymena pyriformis, Tetrahymena pyriformis W, Bacillus cereus, Streptomyces hachijoensis [Ivanov 1996, Lee 1994, Bahk 1994, Alam 1993, Little 1981, Matsuzawa 1980, Okawa 1975, Zwaal 1974]
- phosphatidylinositol + H2O -> inositol monophosphate + diacylglycerol (Ca2+-dependent activity); Felis catus [Strosznajder 2000]
- phosphatidylinositol 4,5-bisphosphate + H2O -> inositol 4,5-bisphosphate + phosphatidate; Mytilus galloprovincialis, Mytilus galloprovincialis Lam [Panfoli 2000]
- phosphatidylinositol 4,5-bisphosphate + H2O -> inositol 4,5-bisphosphate + phosphatidate (Ca2+-independent activity); Felis catus [Strosznajder 2000]
- phosphatidylinositol-bisphosphate + H2O -> inositol 1,4,5-trisphosphate + 1,2-diacylglycerol; Brassica napus [Novotna 2000]
- phosphatidylserine + H2O -> phosphorylserine + diacylglycerol; Listeria monocytogenes, Clostridium perfringens, Clostridium perfringens PB6K, Bacillus cereus, Rattus norvegicus, Streptomyces hachijoensis [Geoffroy 1991, Takahashi 1981, Little 1981, Matsuzawa 1980, Otnaess 1977, Okawa 1975, Zwaal 1974, Hansen 1993a]
- phosphatidylserine + H2O -> phosphorylserine + diacylglycerol (nonhemolytic PLC); Pseudomonas aeruginosa [Ostroff 1990]
- plasmalogen + H2O -> ?; Pseudomonas aeruginosa [Stonehouse 2002]
- platelet activating factor + H2O -> ? (PAF, partially hydrolyzed); Homo sapiens [Sakagami 2005]
- sphingomyelin + H2O -> ceramide + phosphocholine; Plasmodium falciparum [Hanada 2002]
- sphingomyelin + H2O -> ceramide + phosphocholine (about 70% activity compared to 1,2-dioleoyl-sn-glycero-3-phosphocholine); Listeria monocytogenes [Huang 2016]
- sphingomyelin + H2O -> ceramide + phosphorylcholine; Bacillus cereus, Clostridium perfringens, Bacillus cereus 7004, Pseudomonas fluorescens, Pseudomonas aeruginosa, Clostridium perfringens PB6K, Streptomyces hachijoensis, Burkholderia pseudomallei [Hanahan 1971, Ivanov 1996, Krug 1984, Berka 1982, Takahashi 1981, Okawa 1975, Zwaal 1974, Stonehouse 2002, Korbsrisate 2007]
- sphingomyelin + H2O -> ceramide + phosphorylcholine (hemolytic PLC); Pseudomonas aeruginosa [Ostroff 1990]
- sphingomyelin + H2O -> ceramide + phosphorylcholine (phosphatidylcholine and sphingomyelin are cleaved at equal rate); Pseudomonas aeruginosa [Montes 2007]
- sphingomyelin + H2O -> ceramide + phosphorylcholine (when substrate is presented in a biological membrane, for example in the human red cell membrane or myelin sheath); Bacillus cereus [Little 1981]
- sphingomyelin + H2O -> N-acylsphingosine + choline phosphate; Clostridium perfringens, Clostridium perfringens 8-6, Pseudomonas aeruginosa [Urbina 2011, Ibarguren 2011]
- sphingosylphosphorylcholine + H2O -> ? (SPC, measurement of lysoPLC activity of NPP6 toward choline-containing phospholipids); Homo sapiens [Sakagami 2005]
- triolein + H2O -> ?; Mycobacterium tuberculosis, Mycobacterium tuberculosis H37Rv [Srinivas 2008]

Metals and ions:
- enzyme belongs to the group of metallophospholipases C; Pseudomonas sp. [Sugimori 2006]
- none of the divalent cations tested (Ca2+, Mg2+, Zn2+, Ni2+, Co2+, Fe2+, and Cu2+) rescued the lost activity after treatment with EDTA, EGTA; Homo sapiens [Sakagami 2005]
- Ba2+ (restores activity after EDTA treatment); Legionella pneumophila [Baine 1988]
- Ca2+; Clostridium perfringens, Homo sapiens, Rattus norvegicus, Tetrahymena pyriformis, Pseudomonas chlororaphis subsp. aureofaciens, Mycobacterium tuberculosis [Hanahan 1971, Ghosh 1997, Alam 1993, Im 1992, Takahashi 1981, Yamakawa 1977, Sonoki 1975, Srinivas 2008]
- Ca2+ (0.4 mM required for maximal activition, mPC-PLC); Uronema marinum [Seo 2005]
- Ca2+ (1.6 mM required for maximal activition, cPC-PLC); Uronema marinum [Seo 2005]
- Ca2+ (PLC-beta 1a and -beta 1b: maximum activity with 3 mM with phosphatidylinositol for substrate, PLC translocation to membranes by free Ca2+ concentration of 100 nM); Rattus norvegicus [Bahk 1994]
- Ca2+ (recombinant PLC d3: maximum activity with 0.001 mM, recombinant PLC d1: maximum activity with 0.01 mM); Homo sapiens [Pawelczyk 1997]
- Ca2+ (restores activity after EDTA treatment); Legionella pneumophila, Clostridium perfringens [Baine 1988, Krug 1984]
- Co2+; Clostridium perfringens [Takahashi 1981, Yamakawa 1977]
- Co2+ (restores activity after EDTA treatment); Legionella pneumophila, Clostridium perfringens, Pseudomonas chlororaphis subsp. aureofaciens [Baine 1988, Krug 1984, Sonoki 1976]
- Co2+ (restores activity after o-phenanthroline-treatment); Pseudomonas chlororaphis subsp. aureofaciens [Sonoki 1976]
- Fe3+; Clostridium perfringens [Krug 1984]
- K+ (activates); Listeria monocytogenes [Montes 2004]
- Mg2+; Pseudomonas fluorescens, Rattus norvegicus, Clostridium perfringens, Pseudomonas chlororaphis subsp. aureofaciens, Streptomyces hachijoensis [Ivanov 1996, Im 1992, Takahashi 1981, Sonoki 1975, Okawa 1975]
- Mg2+ (2.5 mM required for maximal activation, mPC-PLC); Uronema marinum [Seo 2005]
- Mg2+ (2.5 mM required for maximal activity, cPC-PLC); Uronema marinum [Seo 2005]
- Mg2+ (activates); Listeria monocytogenes [Montes 2004]
- Mg2+ (restores ability of Ca2+-inhibited PLC to hydrolyse sphingomyelin); Clostridium perfringens [Hanahan 1971]
- Mg2+ (restores activity after EDTA treatment); Legionella pneumophila [Baine 1988]
- Mn2+; Clostridium perfringens, Pseudomonas chlororaphis subsp. aureofaciens [Takahashi 1981, Yamakawa 1977, Sonoki 1975]
- Mn2+ (required); Sinorhizobium meliloti [Zavaleta-Pastor 2010]
- Mn2+ (restores activity after EDTA treatment); Legionella pneumophila, Pseudomonas chlororaphis subsp. aureofaciens, Bacillus cereus [Baine 1988, Sonoki 1976, Zwaal 1974]
- Mn2+ (restores activity after o-phenanthroline-treatment); Pseudomonas chlororaphis subsp. aureofaciens [Sonoki 1976]
- Nal (activates enzyme activity); Ureaplasma urealyticum [Pokotylo 2013]
- Zn2+; Pseudomonas fluorescens, Listeria monocytogenes, Clostridium perfringens [Ivanov 1996, Geoffroy 1991, Takahashi 1981, Yamakawa 1977]
- Zn2+ (2 mol Zn2+ per mol enzyme); Bacillus cereus [Little 1981, Bjorklid 1980, Little 1979, Otnaess 1977]
- Zn2+ (3 Zn2+ ions in active site); Bacillus cereus [Hansen 1993a, Hansen 1993b, Hansen 1992]
- Zn2+ (a zinc metalloenzyme, 0.05 mM used in assay conditions); Listeria monocytogenes [Huang 2016]
- Zn2+ (activates); Legionella pneumophila [Aurass 2013]
- Zn2+ (active site bound, required); Bacillus cereus [Gonzalez-Bulnes 2010]
- Zn2+ (bound at the N-terminal domain); Clostridium perfringens [Pokotylo 2013]
- Zn2+ (contains 3 zinc ions); Bacillus cereus [Elena 2017]
- Zn2+ (in the active site of the enzyme); Bacillus cereus [Hansen 1993a]
- Zn2+ (metalloenzyme); Bacillus cereus, Clostridium perfringens, Pseudomonas chlororaphis subsp. aureofaciens [Tan 1998, Takahashi 1981, Little 1981, Bjorklid 1980, Little 1979, Otnaess 1977, Sonoki 1976, Hansen 1993a, Hansen 1993b, Hansen 1992]
- Zn2+ (phospholipase C is a trinuclear zinc enzyme, structure analysis, using also the crystal structure from PDB entry 1AH7, overview); Bacillus cereus [Liao 2010]
- Zn2+ (renaturation of guanidinium chloride treated PLC); Bacillus cereus [Little 1979]
- Zn2+ (restores activity after EDTA treatment); Clostridium perfringens, Pseudomonas chlororaphis subsp. aureofaciens, Bacillus cereus [Krug 1984, Sonoki 1976, Zwaal 1974]
- Zn2+ (restores activity after o-phenanthroline-treatment); Pseudomonas chlororaphis subsp. aureofaciens [Sonoki 1976]
- Zn2+ (zinc-dependent enzyme. His216 is required for coordinate binding of zinc); Pseudomonas aeruginosa [Barker 2004]

Activators (+):
- no effect on activity by monosialic ganglioside GM3 and phospholipids; Clostridium perfringens [Urbina 2011]
- no effector: Ca2+ in the millimolar range; Pseudomonas aeruginosa [Montes 2007]
- benzothiadiazole (rapid activation); Brassica napus [Profotova 2006]
- Ca2+ (activity is enhanced by 150% with Ca2+ (200 mM)); Pseudoalteromonas sp. [Mo 2009]
- Ca2+ (required, isoform acting on inositol-phosphatidylinositol); Felis catus [Strosznajder 2000]
- cetyltrimethylammonium bromide; Pseudomonas fluorescens [Ivanov 1996]
- cholesterol (phospholipase C is enhanced by cholesterol and by lipids with an intrinsic negative curvature, e.g. phosphatidylethanolamine); Clostridium perfringens [Urbina 2011]
- diethyl ether (substrate: sphingomyelin); Clostridium perfringens [Hanahan 1971]
- dithiothreitol; Trypanosoma brucei [Fox 1986]
- EDTA; Tetrahymena pyriformis [Arai 1986]
- ethyl ether (C-1); Streptomyces hachijoensis [Okawa 1975]
- G-protein subunit complex beta-gamma (G-protein subunit complex); Rattus norvegicus [Kozasa 1993]
- GTPgammaS (isoform acting on inositol-phosphatidylinositol-4,5-bisphosphate); Felis catus [Strosznajder 2000]
- guanine nucleotide-binding protein G16alpha (subunit of cell surface receptor associated G-protein, PLC-beta 1, -beta 2 and -beta 3, half-maximal concentration needed for activation is 1nM, stimulating only in presence of GTP gamma S); Rattus norvegicus, Bos taurus [Kozasa 1993]
- guanine nucleotide-binding regulatory protein Gh (stimulating only in presence of GTPgammaS, lowers required Ca2+ concentration); Rattus norvegicus [Im 1992]
- guanine nucleotide-binding regulatory protein Ghalpha (stimulation in presence of aluminium fluoride, lowers required Ca2+ concentration); Rattus norvegicus [Im 1992]
- H2O2 (exogenous H2O2 increases enzyme activity); Rattus norvegicus [Liu 2007]
- histone (PLC d1 and PLC d3); Homo sapiens [Pawelczyk 1997]
- IL-2 (stimulates isoform beta1 in vivo within 60 min of treatment); Homo sapiens [Vitale 2001]
- liponox DCH (at a concentration of 0.1-0.2%); Tetrahymena pyriformis [Arai 1986]
- lymphokine (activation by lymphokines and/or in lytic granule exocytosis); Homo sapiens [Ramoni 2001]
- lysozyme (PLC d1); Homo sapiens [Pawelczyk 1997]
- Melittin (PLC d1 and PLC d3); Homo sapiens [Pawelczyk 1997]
- methyl jasmonate (rapid activation); Brassica napus [Profotova 2006]
- methylmercury (MeHg, activation of PLC); Mus musculus [Chang 2011]
- Mg2+ (required); Plasmodium falciparum [Hanada 2002]
- moxonidine (incubation of CHO cells stably expressing human imidazoline receptor antisera-selected protein IRAS for 5 min can induce an upregulation of isoform PC-PLC activity and an increase in the accumulation of reaction product diacylglycerol); Cricetulus griseus [Li 2006]
- Na+ (activity is enhanced by 180% with Na+ (500 mM)); Pseudoalteromonas sp. [Mo 2009]
- Nonidet P-40; Tetrahymena pyriformis [Alam 1993]
- phosphatidylcholine; Rattus norvegicus [Im 1992]
- phosphatidylethanolamine (phospholipase C is enhanced by cholesterol and by lipids with an intrinsic negative curvature, e.g. phosphatidylethanolamine); Clostridium perfringens [Urbina 2011]
- phosphatidylserine; Rattus norvegicus [Im 1992]
- putrescine (PLC d1); Homo sapiens [Pawelczyk 1997]
- rilmenidine (incubation of CHO cells stably expressing human imidazoline receptor antisera-selected protein IRAS for 5 min can induce an upregulation of isoform PC-PLC activity and an increase in the accumulation of reaction product diacylglycerol); Cricetulus griseus [Li 2006]
- salicylic acid (rapid activation); Brassica napus [Profotova 2006]
- silica particle (enzyme activity in macrophage increases significantly upon exposure to silica particles. Increase in activity is inhibited by Mn(III)tetrakis(4-benzoic acid)porphyrin chloride); Rattus norvegicus [Liu 2007]
- sodium cholate; Clostridium perfringens [Takahashi 1981, Yamakawa 1977]
- sodium dehydrocholate; Clostridium perfringens [Takahashi 1981, Yamakawa 1977]
- sodium deoxycholate; Pseudomonas fluorescens, Pseudomonas chlororaphis subsp. aureofaciens [Ivanov 1996, Sonoki 1975]
- sodium deoxycholate (0.05%); Tetrahymena pyriformis [Alam 1993]
- sodium deoxycholate (0.1%); Bacillus cereus [Otnaess 1977]
- sodium deoxycholate (1mg/ml); Rattus norvegicus [Bahk 1994]
- sodium deoxycholate (at concentrations up to 0.83mg/ml, optimal molar ratio of sodium deoxycholate to lecithin: 0.5); Clostridium perfringens [Yamakawa 1977]
- sodium deoxycholate (substrate: egg yolk lipoprotein); Bacillus cereus [Zwaal 1974]
- sorbitol; Legionella pneumophila [Baine 1988]
- spermidine (PLC d1); Homo sapiens [Pawelczyk 1997]
- spermine (PLC d1 and PLC d3); Homo sapiens [Pawelczyk 1997]
- subunit of cell surface receptor associated G-protein (Gqa, subunit of cell surface receptor associated G-protein, PLC d1); Homo sapiens, Rattus norvegicus [Meij 1996, Kozasa 1993]
- Triton X-100; Pseudomonas fluorescens, Legionella pneumophila [Ivanov 1996, Baine 1988]
- Triton X-100 (in the presence of 0.05-0.5% and 0.1-0.2% (wt/vol) Triton X-100, 1-palmitoyl-2-oleoyl-sn-glycero-3-phosphocholine and choline plasmalogen are efficiently hydrolyzed, respectively. Hydrolysis of lysophosphatidylcholine and choline lysoplasmalogen does not require Triton X-100, the hydrolytic activity is inhibited by more than 0.05% (wt/vol) Triton X-100); Streptomyces sp. NA684 [Matsumoto 2015]
- Tween 20; Legionella pneumophila [Baine 1988]
- Tween 80; Legionella pneumophila [Baine 1988]
- Zn2+ (required, 10 mM); Pseudomonas aeruginosa [Dubouix 2004]
- Zn2+ (required, three ions per active site); Bacillus cereus [Martin 2000]

References:
[Arai 1986] Arai, H.; Inoue, K.; Nishikawa, K.; Banno, Y.; Nozawa, Y.; Nojima, S. Properties of acid phospholipases in lysosome and extracellular medium of Tetrahymena pyriformis (1986), J. Biochem., 99, 125-133.
[Hanahan 1971] Hanahan, D.J. Phospholipases (1971), The Enzymes, 3rd Ed. (Boyer, P. D. , ed. ), 5, 71-85.
[Tan 1998] Tan, C.A.; Roberts, M.F. Engineering of the nonspecific phospholipase C from Bacillus cereus: Replacement of glutamic acid-4 by alanine results in loss of interfacial catalysis and enhanced phosphomonoesterase activity (1998), Biochemistry, 37, 4275-4279.
[Pawelczyk 1997] Pawelczyk, T.; Matecki, A. Expression, purification and kinetic properties of human recombinant phospholipase C delta 3 (1997), Acta Biochim. Pol., 44, 221-229.
[Ghosh 1997] Ghosh, S.; Pawalczyk, T.; Lowenstein, J.M. Phospholipase C isoforms d1 and d3 from human fibroblasts (1997), Protein Expr. Purif., 9, 262-278.
[Meij 1996] Meij, J.T.A.; Ross, E.T. Purification and characterization of phospholipase C-¯1 mutants expressed in E.coli (1996), Biochem. Biophys. Res. Commun., 225, 705-711.
[Ivanov 1996] Ivanov, A.; Titibali, R.W.; Kostadinova, S. Characterization of a phospholipase C produced by Pseudomaonas fluorescens (1996), New Microbiol., 19, 113-121.
[Lee 1994] Lee, C.W.; Lee, K.H.; Rhee, S.G. Characterization of phospholipase C isoenzymes in bovine retina: Purification of phospholipase C-beta 4 (1994), Methods Enzymol., 238, 227-237.
[Bahk 1994] Bahk, Y.Y.; Lee, Y.H.; Ryu, S.H.; Suh, P.G. Overexpression and biochemical characterization of phospholipase C-beta 1a and -beta 1b (1994), Mol. Cells, 4, 361-367.
[Alam 1993] Alam, S.; Banno, Y.; Nozawa, Y. Purification and characterization of phospholipase C preferentially hydrolysing phosphatidylcholine in Tetrahymena membranes (1993), J. Eukaryot. Microbiol., 40, 775-781.
[Kozasa 1993] Kozasa, T.; Hepler, J.R.; Smrcka, A.V.; Simon, M.I.; Rhee, S.G.; Sternweis, P.C.; Gilman, A.G. Purification and characterization of recombinant G16alpha from Sf9 cells: Activation of purified phospholipase C isoenzymes by G-protein alpha subunits (1993), Proc. Natl. Acad. Sci. USA, 90, 9176-9180.
[Im 1992] Im, M.J.; Gray, C.; Rim, A.J. Characterization of a phospholipase C activity regulated by the purified Gh in reconstitution systems (1992), J. Biol. Chem., 267, 8887-8894.
[Geoffroy 1991] Geoffroy, C.; Raveveau, J.; Beretti, J.L.; Lecroisey, A.; Vazquez-Boland, J.A.; Alouf, J.E.; Berche, P. Purification and characterization of an extracellular 29-kilodalton phospholipase C from Listeria monocytogenes (1991), Infect. Immun., 59, 2382-2388.
[Baine 1988] Baine, W.B. A phospholipase C fron the Dallas IE strain of Legionella pneumophila serogroup. V. Purification and characterization of conditions for optimal activity with an artificial substrate (1988), J. Gen. Microbiol., 134, 489-498.
[Fox 1986] Fox, J.A.; Duszenko, M.; Ferguson, M.A.J.; Low, M.G.; Cross, G.A.M. Purification and characterization of a novel glycan-phosphatidylinositol-specific phospholipase C from Trypanosoma brucei (1986), J. Biol. Chem., 261, 15767-15771.
[Krug 1984] Krug, E.; Kent, C. Phospholipase C from Clostridium perfringens: Preparation and characterization of homogenous enzyme (1984), Arch. Biochem. Biophys., 231, 400-410.
[Berka 1982] Berka, R.M.; Vasil, M.L. Phospholipase C (heat-labile hemolysin) of Pseudomonas aeruginosa: Purification and preliminary characterization (1982), J. Bacteriol., 152, 239-245.
[Takahashi 1981] Takahashi, T.; Sugahara, T.; Ohsaka, A. Phospholipase C from Clostridium perfringens (1981), Methods Enzymol., 71, 710-725.
[Little 1981] Little, C. Phospholipase C from Bacillus cereus (1981), Methods Enzymol., 71, 725-730.
[Bjorklid 1980] Bjorklid, E.; Little, C. The isoelectric point of phospholipase C from Bacillus cereus (1980), FEBS Lett., 113, 161-163.
[Matsuzawa 1980] Matsuzawa, Y.; Hostetler, K.Y. Properties of phospholipase C isolated from rat liver lysosomes (1980), J. Biol. Chem., 255, 646-652.
[Little 1979] Little, C.; Johansen, S. Unfolding and refolding of phospholipase C from Bacillus cereus in solutions of guanidinium chloride (1979), Biochem. J., 179, 509-514.
[Yamakawa 1977] Yamakawa, Y.; Ohsaka, A. Purification and some properties of phospholipase C (a-toxin) of Clostridium perfringens (1977), J. Biochem., 81, 115-126.
[Otnaess 1977] Otnaess, A.B.; Little, C.; Sletten, K.; Wallin, R.; Johnsen, S.; Flengsrud, R.; Prydz, H. Some characteristics of phospholipase C from Bacillus cereus (1977), Eur. J. Biochem., 79, 459-468.
[Sonoki 1976] Sonoki, S.; Ikezawa, H. Studies on phospholipase C from Pseudomonas aureofaciens. Further studies on the properties of the enzyme (1976), J. Biochem., 80, 361-366.
[Sonoki 1975] Sonoki, S.; Ikezawa, H. Studies on phospholipase C from Pseudomonas aureofaciens. Purification and some properties of phospholipase C (1975), Biochim. Biophys. Acta, 403, 412-424.
[Okawa 1975] Okawa, Y.; Yamaguchi, T. Studies on phospholipases from Streptomyces. Purification and properties of Streptomyces hachijoensis phospholipase C (1975), J. Biochem., 78, 537-545.
[Zwaal 1974] Zwaal, R.F.A.; Roelofsen, B. Phospholipase C (phosphatidylcholine cholinephosphohydrolase, EC 3.1.4.3) from Bacillus cereus (1974), Methods Enzymol., 32, 154-161.
[Hansen 1993a] Hansen, S.; Hough, E.; Svensson, L.A.; Wong, Y.L.; Martin, S.F. Crystal structure of phospholipase C from Bacillus cereus complexed with a substrate analogue (1993), J. Mol. Biol., 234, 179-189.
[Hansen 1993b] Hansen, S.; Hansen, L.K.; Hough, E. The crystal structure of tris-inhibited phospholipase C from Bacillus cereus at 1.9 A resolution. The nature of the metal ion in site 2 (1993), J. Mol. Biol., 231, 870-876.
[Hansen 1992] Hansen, S.; Hansen, L.K.; Hough, E. Crystal structures of phosphate, iodide and iodate-inhibited phospholipase C from Bacillus cereus and structural investigations of the binding of reaction products and a substrate analogue (1992), J. Mol. Biol., 225, 543-549.
[Walker 2000] Walker, N.; Holley, J.; Naylor, C.E.; Flores-Diaz, M.; Alape-Giron, A.; Carter, G.; Carr, F.J.; Thelestam, M.; Keyte, M.; Moss, D.S.; Basak, A.K.; Miller, J.; Titball, R.W. identification of residues in the carboxy-terminal domain of Clostridium perfringens alpha-toxin (phospholipase C) which are required for its biological activities (2000), Arch. Biochem. Biophys., 384, 24-30.
[Novotna 2000] Novotna, Z.; Valentova, O.; Martinec, J.; Felt, T.; Nokhrina, K. Study of phospholipases D and C in maturing and germinating seeds of Brassica napus (2000), Biochem. Soc. Trans., 28, 817-818.
[Martin 2000] Martin, S.F.; Follows, B.C.; Hergenrother, P.J.; Trotter, B.K. The choline binding site of phospholipase C (Bacillus cereus): insights into substrate specificity (2000), Biochemistry, 39, 3410-3415.
[Panfoli 2000] Panfoli, I.; Burlando, B.; Viarengo, A. Effects of heavy metals on phospholipase C in gill and digestive gland of the marine mussel Mytilus galloprovincialis Lam (2000), Comp. Biochem. Physiol. B, 127B, 391-397.
[Vitale 2001] Vitale, M.; Matteucci, A.; Manzoli, L.; Rodella, L.; Mariani, A.R.; Zauli, G.; Falconi, M.; Billi, A.M.; Martelli, A.M.; Gilmour, R.S.; Cocco, L. Interleukin-2 activates nuclear phospholipase-Cb by mitogen-activated protein kinase-dependent phosphorylation in human natural killer cells (2001), FASEB J., 15, 1789-1791.
[Hanada 2002] Hanada, K.; Palacpac, N.M.Q.; Magistrado, P.A.; Kurokawa, K.; Rai, G.; Sakata, D.; Hara, T.; Horii, T.; Nishijima, M.; Mitamura, T. Plasmodium falciparum phospholipase C hydrolyzing sphingomyelin and lysocholinephospholipids is a possible target for malaria chemotherapy (2002), J. Exp. Med., 195, 23-34.
[Ramoni 2001] Ramoni, C.; Spadaro, F.; Menegon, M.; Podo, F. Cellular localization and functional role of phosphatidylcholine-specific phospholipase C in NK cells (2001), J. Immunol., 167, 2642-2650.
[Dubouix 2004] Dubouix, A.; Nieto, M.; Fauvel, J.; Chap, H.; Marty, N.; Salles, J.P.; Gaits, F. A simple and reliable method for rapid production and purification of Pseudomonas aeruginosa haemolytic phospholipase C (2004), Lett. Appl. Microbiol., 38, 191-196.
[Strosznajder 2000] Strosznajder, R.P.; Pokorski, M. Regulation of phospholipase C activity by calcium ions and guanine nucleotide in the normoxic cat carotid body (2000), Neurochem. Res., 25, 739-743.
[Berka 1981] Berka, R.M.; Gray, G.L.; Vasil, M.L. Studies of phospholipase C (heat-labile hemolysin) in Pseudomonas aeruginosa (1981), Infect. Immun., 34, 1071-1074.
[Berk 1987] Berk, R.S.; Brown, D.; Coutinho, I.; Meyers, D. In vivo studies with two phospholipase C fractions from Pseudomonas aeruginosa (1987), Infect. Immun., 55, 1728-1730.
[Lucchesi 1994] Lucchesi, G.I.; Domenech, C.E. A simple and reliable method for the purification of Pseudomonas aeruginosa phospholipase C produced in a high phosphate medium containing choline (1994), Int. J. Biochem., 26, 155-162.
[Coleman 1983] Coleman, K.; Dougan, G.; Arbuthnott, J.P. Cloning, and expression in Escherichia coli K-12, of the chromosomal hemolysin (phospholipase C) determinant of Pseudomonas aeruginosa (1983), J. Bacteriol., 153, 909-915.
[Ostroff 1990] Ostroff, R.M.; Vasil, A.I.; Vasil, M.L. Molecular comparison of a nonhemolytic and a hemolytic phospholipase C from Pseudomonas aeruginosa (1990), J. Bacteriol., 172, 5915-5923.
[Chin 1988] Chin, J.C.; Watts, J.E. Biological properties of phospholipase C purified from a fleecerot isolate of Pseudomonas aeruginosa (1988), J. Gen. Microbiol., 134, 2567-2575.
[Stonehouse 2002] Stonehouse, M.J.; Cota-Gomez, A.; Parker, S.K.; Martin, W.E.; Hankin, J.A.; Murphy, R.C.; Chen, W.; Lim, K.B.; Hackett, M.; Vasil, A.I.; Vasil, M.L. A novel class of microbial phosphocholine-specific phospholipases C (2002), Mol. Microbiol., 46, 661-676.
[Barker 2004] Barker, A.P.; Vasil, A.I.; Filloux, A.; Ball, G.; Wilderman, P.J.; Vasil, M.L. A novel extracellular phospholipase C of Pseudomonas aeruginosa is required for phospholipid chemotaxis (2004), Mol. Microbiol., 53, 1089-1098.
[Coutinho 1988] Coutinho, I.R.; Berk, R.S.; Mammen, E. Platelet aggregation by a phospholipase C from Pseudomonas aeruginosa (1988), Thromb. Res., 51, 495-505.
[Sakagami 2005] Sakagami, H.; Aoki, J.; Natori, Y.; Nishikawa, K.; Kakehi, Y.; Arai, H. Biochemical and molecular characterization of a novel choline-specific glycerophosphodiester phosphodiesterase belonging to the nucleotide pyrophosphatase/phosphodiesterase family (2005), J. Biol. Chem., 280, 23084-23093.
[Montes 2004] Montes, L.R.; Goni, F.M.; Johnston, N.C.; Goldfine, H.; Alonso, A. Membrane fusion induced by the catalytic activity of a phospholipase C/sphingomyelinase from Listeria monocytogenes (2004), Biochemistry, 43, 3688-3695.
[Sugimori 2006] Sugimori, D.; Nakamura, M. Partial purification and some properties of a phospholipase C from Pseudomonas sp. strain KS3.2 (2006), Biosci. Biotechnol. Biochem., 70, 535-537.
[Seo 2005] Seo, J.S.; Kim, M.S.; Lee, S.H.; Kim, K.H.; Lee, H.H.; Jeong, H.D.; Chung, J.K. Uronema marinum: identification and biochemical characterization of phosphatidylcholine-hydrolyzing phospholipase C (2005), Exp. Parasitol., 110, 22-29.
[Rastogi 2005] Rastogi, A.; Hutchinson, T.E.; Pereira, B.M.J. Phospholipase C from two bacterial strains acts differently on pure phospholipids and membrane bound glycosylphosphatidylinositol (GPI) anchors (2005), Indian J. Biochem. Biophys., 42, 92-99.
[Liu 2007] Liu, H.; Zhang, H.; Forman, H.J. Silica induces macrophage cytokines through phosphatidylcholine-specific phospholipase C with hydrogen peroxide (2007), Am. J. Respir. Cell Mol. Biol., 36, 594-599.
[Durban 2007] Durban, M.A.; Silbersack, J.; Schweder, T.; Schauer, F.; Bornscheuer, U.T. High level expression of a recombinant phospholipase C from Bacillus cereus in Bacillus subtilis (2007), Appl. Microbiol. Biotechnol., 74, 634-639.
[Montes 2007] Montes, L.R.; Ibarguren, M.; Goni, F.M.; Stonehouse, M.; Vasil, M.L.; Alonso, A. Leakage-free membrane fusion induced by the hydrolytic activity of PlcHR(2), a novel phospholipase C/sphingomyelinase from Pseudomonas aeruginosa (2007), Biochim. Biophys. Acta, 1768, 2365-2372.
[Li 2006] Li, F.; Wu, N.; Su, R.B.; Zheng, J.Q.; Xu, B.; Lu, X.Q.; Cong, B.; Li, J. Involvement of phosphatidylcholine-selective phospholipase C in activation of mitogen-activated protein kinase pathways in imidazoline receptor antisera-selected protein (2006), J. Cell. Biochem., 98, 1615-1628.
[Korbsrisate 2007] Korbsrisate, S.; Tomaras, A.P.; Damnin, S.; Ckumdee, J.; Srinon, V.; Lengwehasatit, I.; Vasil, M.L.; Suparak, S. Characterization of two distinct phospholipase C enzymes from Burkholderia pseudomallei (2007), Microbiology, 153, 1907-1915.
[Profotova 2006] Profotova, B.; Burketova, L.; Novotna, Z.; Martinec, J.; Valentova, O. Involvement of phospholipases C and D in early response to SAR and ISR inducers in Brassica napus plants (2006), Plant Physiol. Biochem., 44, 143-151.
[Mo 2009] Mo, S.; Kim, J.H.; Cho, K.W. A novel extracellular phospholipase C purified from a marine bacterium, Pseudoalteromonas sp. J937 (2009), Biotechnol. Lett., 31, 89-94.
[Rossignol 2008] Rossignol, G.; Merieau, A.; Guerillon, J.; Veron, W.; Lesouhaitier, O.; Feuilloley, M.G.; Orange, N. Involvement of a phospholipase C in the hemolytic activity of a clinical strain of Pseudomonas fluorescens (2008), BMC Microbiol., 8, 189.
[Spadaro 2008] Spadaro, F.; Ramoni, C.; Mezzanzanica, D.; Miotti, S.; Alberti, P.; Cecchetti, S.; Iorio, E.; Dolo, V.; Canevari, S.; Podo, F. Phosphatidylcholine-specific phospholipase C activation in epithelial ovarian cancer cells (2008), Cancer Res., 68, 6541-6549.
[Upham 2008] Upham, B.L.; Blaha, L.; Babica, P.; Park, J.S.; Sovadinova, I.; Pudrith, C.; Rummel, A.M.; Weis, L.M.; Sai, K.; Tithof, P.K.; Guzvi?, M.; Vondracek, J.; Machala, M.; Trosko, J.E. Tumor promoting properties of a cigarette smoke prevalent polycyclic aromatic hydrocarbon as indicated by the inhibition of gap junctional intercellular communication via phosphatidylcholine-specific phospholipase C (2008), Cancer Sci., 99, 696-705.
[Srinivas 2008] Srinivas, M.; Rajakumari, S.; Narayana, Y.; Joshi, B.; Katoch, V.M.; Rajasekharan, R.; Balaji, K.N. Functional characterization of the phospholipase C activity of Rv3487c and its localization on the cell wall of Mycobacterium tuberculosis (2008), J. Biosci., 33, 221-230.
[Tumurkhuu 2009] Tumurkhuu, G.; Koide, N.; Dagvadorj, J.; Noman, A.S.; Iftekar-E-Khuda, I.; Naiki, Y.; Komatsu, T.; Yoshida, T.; Oda, M.; Nagahama, M.; Sakurai, J.; Yokochi, T. The inhibition of lipopolysaccharide-induced tumor necrosis factor-alpha and nitric oxide production by Clostridium perfringens alpha-toxin and its relation to alpha-toxin-induced intracellular ceramide generation (2009), Int. J. Med. Microbiol., 299, 554-562.
[Urbina 2011] Urbina, P.; Collado, M.I.; Alonso, A.; Goni, F.M.; Flores-Diaz, M.; Alape-Giron, A.; Ruysschaert, J.M.; Lensink, M.F. Unexpected wide substrate specificity of C. perfringens alpha-toxin phospholipase C (2011), Biochim. Biophys. Acta, 1808, 2618-2627.
[Gonzalez-Bulnes 2010] Gonzalez-Bulnes, P.; Gonzalez-Roura, A.; Canals, D.; Delgado, A.; Casas, J.; Llebaria, A. 2-aminohydroxamic acid derivatives as inhibitors of Bacillus cereus phosphatidylcholine preferred phospholipase C PC-PLC(Bc) (2010), Bioorg. Med. Chem., 18, 8549-8555.
[Labriola 2010] Labriola, J.M.; daCosta, C.J.; Wang, S.; Figeys, D.; Smith, J.C.; Sturgeon, R.M.; Baenziger, J.E. Phospholipase C activity affinity purifies with the Torpedo nicotinic acetylcholine receptor (2010), J. Biol. Chem., 285, 10337-10343.
[Ibarguren 2011] Ibarguren, M.; Lopez, D.J.; Montes, L.R.; Sot, J.; Vasil, A.I.; Vasil, M.L.; Goni, F.M.; Alonso, A. Imaging the early stages of phospholipase C/sphingomyelinase activity on vesicles containing coexisting ordered-disordered and gel-fluid domains (2011), J. Lipid Res., 52, 635-645.
[Liao 2010] Liao, R.Z.; Yu, J.G.; Himo, F. Reaction mechanism of the trinuclear zinc enzyme phospholipase C: a density functional theory study (2010), J. Phys. Chem. B, 114, 2533-2540.
[Wimalasekera 2010] Wimalasekera, R.; Pejchar, P.; Holk, A.; Martinec, J.; Scherer, G.F. Plant phosphatidylcholine-hydrolyzing phospholipases C NPC3 and NPC4 with roles in root development and brassinolide signaling in Arabidopsis thaliana (2010), Mol. Plant, 3, 610-625.
[Chang 2011] Chang, J.Y. Methylmercury-induced IL-6 release requires phospholipase C activities (2011), Neurosci. Lett., 496, 152-156.
[Zavaleta-Pastor 2010] Zavaleta-Pastor, M.; Sohlenkamp, C.; Gao, J.; Guan, Z.; Zaheer, R.; Finan, T.; Raetz, C.; Lopez-Lara, I.; Geiger, O. Sinorhizobium meliloti phospholipase C required for lipid remodeling during phosphorus limitation (2010), Proc. Natl. Acad. Sci. USA, 107, 302-307.
[Aurass 2013] Aurass, P.; Schlegel, M.; Metwally, O.; Harding, C.R.; Schroeder, G.N.; Frankel, G.; Flieger, A. The Legionella pneumophila Dot/Icm-secreted effector PlcC/CegC1 together with PlcA and PlcB promotes virulence and belongs to a novel zinc metallophospholipase C family present in bacteria and fungi (2013), J. Biol. Chem., 288, 11080-11092.
[Pokotylo 2013] Pokotylo, I.; Pejchar, P.; Potocky, M.; Kocourkova, D.; Krckova, Z.; Ruelland, E.; Kravets, V.; Martinec, J. The plant non-specific phospholipase C gene family. Novel competitors in lipid signalling (2013), Prog. Lipid Res., 52, 62-79.
[Huang 2016] Huang, Q.; Gershenson, A.; Roberts, M.F. Recombinant broad-range phospholipase C from Listeria monocytogenes exhibits optimal activity at acidic pH (2016), Biochim. Biophys. Acta, 1864, 697-705 .
[Woo 2017] Woo, S.J.; Jo, H.I.; Lee, H.H.; Chung, J.K. Molecular characterization and expression analysis of olive flounder (Paralichthys olivaceus) phospholipase C gamma 1 and gamma 2 (2017), Fish Shellfish Immunol., 63, 353-366 .
[Matsumoto 2015] Matsumoto, Y.; Sugimori, D. Substrate recognition mechanism of Streptomyces phospholipase D and enzymatic measurement of plasmalogen (2015), J. Biosci. Bioeng., 120, 372-379 .
[Elena 2017] Elena, C.; Cerminati, S.; Ravasi, P.; Rasia, R.; Peiru, S.; Menzella, H.; Castelli, M. B. cereus phospholipase C engineering for efficient degumming of vegetable oil (2017), Process Biochem., 54, 67-72 .